EC 1.1.1.337: L-2-hydroxycarboxylate dehydrogenase (NAD+) (BRENDA) (part 2 of 2)
Reaction: a (2S)-2-hydroxycarboxylate + NAD+ = a 2-oxocarboxylate + NADH + H+

Protein in Methanocaldococcus jannaschii: comC (Q58820) [Graupner 2000, Graupner 2001, Irimia 2004]
Substrates and products in Methanocaldococcus jannaschii: (2R)-3-sulfolactate + NAD+ <=> 3-sulfopyruvate + NADH + H+ [Graupner 2000]; (S)-2-hydroxyglutarate + NAD+ <=> 2-oxoglutarate + NADH + H+ [Graupner 2000]; (S)-lactate + NAD+ <=> pyruvate + NADH + H+ [Graupner 2000]; 1-hydroxy-1,3,4,6-hexanetetracarboxylate + NAD+ <=> 1-oxo-1,3,4,6-hexanetetracarboxylate + NADH + H+ [Graupner 2000]; 3-sulfopyruvate + NADH + H+ <=> (S)-3-sulfolactate + NAD+ [Graupner 2000]; enzyme additionally functions as malate dehydrogenase, reducing oxalacetate to (S)-malate using either NADH or NADPH as a reductant. No substrate: pyruvate [Graupner 2000]; oxaloacetate + NADH + H+ -> (S)-malate + NAD+ [Graupner 2000]; 2-oxoglutarate + NADH + H+ -> (S)-2-hydroxyglutarate + NAD+ [Graupner 2001]; enzyme catalyzes the NADH-dependent reduction of oxaloacetate, 2-oxoglutarate, and pyruvate to the corresponding (S)-2-hydroxyacids with pro-S NADH-stereospecificity [Graupner 2001]; oxaloacetate + NADH + H+ -> (S)-malate + NAD+ (transfer of pro-4S hydrogen from the reduced coenzyme to the 2-oxoacid substrate) [Graupner 2001]; pyruvate + NADH + H+ -> (S)-lactate + NAD+ [Graupner 2001]; 2-oxopentanedioic acid + NADH + H+ -> 2-hydroxypentandioic acid + NAD+ [Irimia 2004]; 3-sulfopyruvate + NADH + H+ -> 3-sulfolactate + NAD+ [Irimia 2004]; glyoxylate + NADH + H+ -> 2-hydroxypropanoate + NAD+ [Irimia 2004]; no substrates: pyruvate, 2-oxobutanoate, 2-oxovalerate, ketoisovalerate, 2-oxohexanedioate, 2-ketohexanedioate, 3-methyl 2-oxovalerate and 4-methyl-2-oxovalerate [Irimia 2004]; oxaloacetate + NADH + H+ -> malate + NAD+ [Irimia 2004]; oxopropandioic acid + NADH + H+ -> 2-hydroxypropanedioic acid + NAD+ [Irimia 2004]
Cofactors in Methanocaldococcus jannaschii: NADH (ratio vmax/Km for NADH is about 20fold greater than for NADPH) [Graupner 2000]; NADPH (ratio vmax/Km for NADH is about 20fold greater than for NADPH) [Graupner 2000]
KM in Methanocaldococcus jannaschii: 0.04 mM for 3-sulfopyruvate (cosubstrate NADH, pH 8.0, 70°C) [Graupner 2000]; 0.13 mM for oxaloacetate (cosubstrate NADH, pH 8.0, 70°C) [Graupner 2000]; 0.21 mM for 3-sulfopyruvate (cosubstrate NADPH, pH 8.0, 70°C) [Graupner 2000]; 1.9 mM for 2-oxoglutarate (cosubstrate NADH, pH 8.0, 70°C) [Graupner 2000]; 5.32 mM for oxaloacetate (cosubstrate NADPH, pH 8.0, 70°C) [Graupner 2000]; 15 mM for 1-oxo-1,3,4,6-hexanetetracarboxylate (cosubstrate NADH, pH 8.0, 70°C) [Graupner 2000]; 0.04 mM for 3-sulfopyruvate (pH 8.0, 70°C) [Irimia 2004]; 0.13 mM for oxaloacetate (pH 8.0, 70°C) [Irimia 2004]; 1.9 mM for 2-oxopentanedioic acid (pH 8.0, 70°C) [Irimia 2004]; 3.4 mM for oxopropandioic acid (pH 8.0, 70°C) [Irimia 2004]; 46 mM for glyoxylate (pH 8.0, 70°C) [Irimia 2004]
Function in Methanocaldococcus jannaschii: physiological function (enzyme is likely to be involved in the biosynthesis of both coenzyme M and methanopterin) [Graupner 2000]
Subunits in Methanocaldococcus jannaschii: dimer (2 * 75000, calculated) [Irimia 2004]
Molecular weight in Methanocaldococcus jannaschii: 75000 Da (2 * 75000, calculated) [Irimia 2004]; 150000 Da (gel filtration and velocity sedimentation data) [Irimia 2004]
Crystal structure in Methanocaldococcus jannaschii: in complex with NADH, to 2.5 A resolution. The asymmetric unit contains a tetramer of tight dimers. Structure does not contain a cofactor-binding domain with Rossmann-fold topology. The NADH is bound in an extended conformation in each active site, in a manner that explains the pro-S specificity. Cofactor binding involves residues belonging to both subunits within the tight dimers. The results indicate the existence of a substrate discrimination mechanism, which involves electrostatic interactions [Irimia 2004]
Cloning in Methanocaldococcus jannaschii: expression in Escherichia coli [Graupner 2000]
Names used in Methanocaldococcus jannaschii: MJ1425 [Graupner 2000, Graupner 2001]; MDH I [Graupner 2001]

Protein in Methanobrevibacter millerae: comC (A0A0U3EA38) [Zhang 2017]
Natural substrates and products in Methanobrevibacter millerae: sulfopyruvate + NADH + H+ <=> sulfo-2-hydroxypropanoate + NAD+ [Zhang 2017]
Substrates and products in Methanobrevibacter millerae: 2-oxoglutarate + NADH + H+ <=> 2-hydroxyglutarate + NAD+ (0.2% activity compared to sulfopyruvate) [Zhang 2017]; oxaloacetate + NADH + H+ <=> malate + NAD+ (31% activity compared to sulfopyruvate) [Zhang 2017]; sulfopyruvate + NADH + H+ <=> sulfo-2-hydroxypropanoate + NAD+ (preferred substrate) [Zhang 2017]
Cofactors in Methanobrevibacter millerae: ComC shows less than 1% specific activity in the reduction reaction with NADPH compared to NADH. ComC which shows a 5fold lower KM for sulfopyruvate in the presence of NADH compared to NADPH (0.055 mM and 0.21 mM, resp.) and a 60fold higher Vmax/KM [Zhang 2017]; NAD+ [Zhang 2017]; NADH [Zhang 2017]
Metals and ions in Methanobrevibacter millerae: KCl (required) [Zhang 2017]
Inhibitors (-) in Methanobrevibacter millerae: sulfopyruvate (possible substrate inhibition at 0.60 mM) [Zhang 2017]
KM in Methanobrevibacter millerae: typical Michaelis-Menten kinetics, comparison to ComC enzymes from other rumen methanogens from Methanobrevibacter [Zhang 2017]; 0.0551 mM for NADH (pH 6.5, 37°C) [Zhang 2017]; 0.196 mM for sulfopyruvate (pH 6.5, 37°C) [Zhang 2017]
kcat in Methanobrevibacter millerae: 48.9 s-1 for NADH (pH 6.5, 37°C) [Zhang 2017]; 62.8 s-1 for sulfopyruvate (pH 6.5, 37°C) [Zhang 2017]
kcat/KM in Methanobrevibacter millerae: 320.4 mM-1 s-1 for sulfopyruvate (pH 6.5, 37°C) [Zhang 2017]; 887.5 mM-1 s-1 for NADH (pH 6.5, 37°C) [Zhang 2017]
Function in Methanobrevibacter millerae: evolution (the enzyme ComC belongs to the LDH2/MDH2 oxidoreductase family) [Zhang 2017]; metabolism (the enzyme is involved in the coenzyme M biosynthesis pathway. Coenzyme M is required for methanogenesis to occur) [Zhang 2017]
pH optimum in Methanobrevibacter millerae: 6.5 (assay at) [Zhang 2017]
Temperature optimum in Methanobrevibacter millerae: 37 °C (assay at) [Zhang 2017]
Names used in Methanobrevibacter millerae: (R)-sulfolactate dehydrogenase [Zhang 2017]; ComC [Zhang 2017]

Protein in Methanothermus fervidus: mdh (P16142) [Graupner 2000, Graupner 2001]
Substrates and products in Methanothermus fervidus: (2R)-3-sulfolactate + NAD+ <=> 3-sulfopyruvate + NADH + H+ [Graupner 2000]; (S)-lactate + NAD+ <=> pyruvate + NADH + H+ [Graupner 2000]; 3-sulfopyruvate + NADH + H+ <=> (S)-3-sulfolactate + NAD+ [Graupner 2000]; enzyme additionally functions as malate dehydrogenase, reducing oxalacetate to (S)-malate using either NADH or NADPH as a reductant. No substrate: 2-oxoglutarate, pyruvate, 1-oxo-1,3,4,6-hexanetetracarboxylate [Graupner 2000]; oxaloacetate + NADH + H+ -> (S)-malate + NAD+ [Graupner 2000]; oxaloacetate + NADH + H+ -> (S)-malate + NAD+ (transfer of pro-4S hydrogen from the reduced coenzyme to the 2-oxoacid substrate) [Graupner 2001]
Cofactors in Methanothermus fervidus: NADH [Graupner 2000, Graupner 2001]; NADPH [Graupner 2000]
KM in Methanothermus fervidus: 0.07 mM for 3-sulfopyruvate (cosubstrate NADH, pH 8.0, 70°C) [Graupner 2000]; 0.11 mM for oxaloacetate (cosubstrate NADH, pH 8.0, 70°C) [Graupner 2000]; 0.21 mM for 3-sulfopyruvate (cosubstrate NADPH, pH 8.0, 70°C) [Graupner 2000]; 0.95 mM for oxaloacetate (cosubstrate NADPH, pH 8.0, 70°C) [Graupner 2000]
Function in Methanothermus fervidus: physiological function (enzyme is likely to be involved in the biosynthesis of both coenzyme M and methanopterin) [Graupner 2000]
Cloning in Methanothermus fervidus: expression in Escherichia coli [Graupner 2000]
Names used in Methanothermus fervidus: MJ1425 [Graupner 2000]; MDH I [Graupner 2001]

Protein in Paracoccus pantotrophus: studied in [Rein 2005]
Substrates and products in Paracoccus pantotrophus: 3-sulfopyruvate + NADH + H+ -> 3-sulfolactate + NAD+ [Rein 2005]
Specific activity in Paracoccus pantotrophus: 2.52 µmol/min/mg (pH 7.5, 30°C) [Rein 2005]
Function in Paracoccus pantotrophus: physiological function (enzyme is part of the degradative pathway from (R)-cysteate to pyruvate and sulfate) [Rein 2005]
Names used in Paracoccus pantotrophus: sulfolactate dehydrogenase [Rein 2005]

Protein in Methanobrevibacter millerae SM9: comC (A0A0U3EA38) [Zhang 2017]
Natural substrates and products in Methanobrevibacter millerae SM9: sulfopyruvate + NADH + H+ <=> sulfo-2-hydroxypropanoate + NAD+ [Zhang 2017]
Substrates and products in Methanobrevibacter millerae SM9: 2-oxoglutarate + NADH + H+ <=> 2-hydroxyglutarate + NAD+ (0.2% activity compared to sulfopyruvate) [Zhang 2017]; oxaloacetate + NADH + H+ <=> malate + NAD+ (31% activity compared to sulfopyruvate) [Zhang 2017]; sulfopyruvate + NADH + H+ <=> sulfo-2-hydroxypropanoate + NAD+ (preferred substrate) [Zhang 2017]

Protein in Paracoccus pantotrophus NKNCYSA / DSM 12449: studied in [Rein 2005]
Substrates and products in Paracoccus pantotrophus NKNCYSA / DSM 12449: 3-sulfopyruvate + NADH + H+ -> 3-sulfolactate + NAD+ [Rein 2005]

References:
[Graupner 2000] Graupner, M.; Xu, H.; White, R.H. Identification of an archaeal 2-hydroxy acid dehydrogenase catalyzing reactions involved in coenzyme biosynthesis in methanoarchaea (2000), J. Bacteriol., 182, 3688-3692.
[Rein 2005] Rein, U.; Gueta, R.; Denger, K.; Ruff, J.; Hollemeyer, K.; Cook, A.M. Dissimilation of cysteate via 3-sulfolactate sulfo-lyase and a sulfate exporter in Paracoccus pantotrophus NKNCYSA (2005), Microbiology, 151, 737-747.
[Graupner 2001] Graupner, M.; White, R.H. The first examples of (S)-2-hydroxyacid dehydrogenases catalyzing the transfer of the pro-4S hydrogen of NADH are found in the archaea (2001), Biochim. Biophys. Acta, 158, 169-173.
[Irimia 2004] Irimia, A.; Madern, D.; Zaccai, G.; Vellieux, F.M. Methanoarchaeal sulfolactate dehydrogenase: prototype of a new family of NADH-dependent enzymes (2004), EMBO J., 23, 1234-1244.
[Zhang 2017] Zhang, Y.; Schofield, L.R.; Sang, C.; Dey, D.; Ronimus, R.S. Expression, purification, and characterization of (R)-sulfolactate dehydrogenase (ComC) from the rumen methanogen Methanobrevibacter millerae SM9 (2017), Archaea, 2017, 5793620 .